MNXR189105: D-Glucose-1-phosphate:D-glucose-1-phosphate 6-phosphotransferase

Reaction: alpha-D-glucose-1,6-biphosphate (MNXM1102143) + D-glucose (MNXM1364061) = 2 alpha-D-glucose 1-phosphate (MNXM1364214)
Not balanced or not checked.
Compounds:
- alpha-D-glucose-1,6-biphosphate (MNXM1102143; seedM:cpd00907)
- D-glucose (MNXM1364061; chebi:4167), C6H12O6, charge 0, SMILES OC[C@H]1OC(O)[C@H](O)[C@@H](O)[C@@H]1O
- alpha-D-glucose 1-phosphate (MNXM1364214; chebi:58601), C6H11O9P, charge -2, SMILES O=P([O-])([O-])O[C@H]1O[C@H](CO)[C@@H](O)[C@H](O)[C@H]1O
EC numbers: 2.7.1.41 (glucose-1-phosphate phosphodismutase)

The same reaction in each source database:
- ModelSEED rxn00705 (D-Glucose-1-phosphate:D-glucose-1-phosphate 6-phosphotransferase; R00960): 2 H+ + 2 Glucose-1-phosphate = D-Glucose + alpha-D-glucose-1,6-biphosphate
